Automatic matches of the figure's words to Homo sapiens gene names (unchecked): TNKS, AMOT, SRC, MST1, SAV1, LATS1, MOB1A, EGFR, PDK1, RHO
Automatic matches of the figure's words to Mus musculus gene names (unchecked): Tnks, Amot, Src, ras, Mst1, Sav1, Lats1, Mob1a, Egfr, Pdk1, Rho

Caption: Targeting Hippo and YAP/TAZ. Therapeutic agents promoting Hippo activation or YAP/TAZ inhibition are shown in red. Grey arrows and molecules indicate inhibition of downstream processes. Cetuximab-mediated EGFR inhibition, Alpelisib-mediated PI3K inhibition, Dasatinib-mediated SRC inhibition, Defactinib and IN10018-mediated FAK inhibition, and Trametinib-mediated MEK inhibition relieve Hippo-inhibitory inputs and enable Hippo signaling to inhibit YAP/TAZ. Tankyrase inhibitors prevent proteolytic degradation of AMOT, enabling AMOT to activate Hippo signaling. Small molecule TEAD inhibitors (smTEADi) prevent YAP/TAZ:TEAD interaction by inhibiting TEAD autopalmitoylation. Verteporfin inhibits YAP/TAZ:TEAD interaction [,,,,,,,,].
Paper: Genomic Hippo Pathway Alterations and Persistent YAP/TAZ Activation: New Hallmarks in Head and Neck Cancer. Farhoud Faraji, et al. Cells. 2022 Apr;11(8):1370. PMC9028246, F4
Pathway figure: Genomic Hippo Pathway Alterations and Persistent YAP/TAZ Activation: New Hallmarks in Head and Neck Cancer
